GPR174
Type: protein
Organism: Homo sapiens
Identifier: Q9BXC1
Protein name: Probable G protein-coupled receptor 174

Targets:
- GPR174 up-regulates the activity of GNA13 by binding. PMID 31160049, PMID 33886554
- GPR174 up-regulates the activity of GNAI1 by binding. PMID 33886554
- GPR174 up-regulates the activity of GNAL by binding. PMID 31160049
- GPR174 up-regulates the activity of GNAS by binding. PMID 33886554, PMID 31160049